Organism: Mus musculus
Source: CORUM 5.0

Subunits:
Acvr1b
Acvr2b
Gdf11

Complex: Acvr1b- Acvr2b-Gdf11 complex